Ortholog: plant PP2C phosphatase
KEGG ortholog K28965
Symbol: PP2C
EC: 3.1.3.16

Genes in model organisms
Arabidopsis thaliana (thale cress): AT1G03590, AT1G07160, PLL5, AT1G16220, PAPP2C, AT1G34750, AT1G43900, AT1G48040, AT1G67820, AT1G78200, PIA1, AT2G25070, DBP1, PLL4, AT2G30020, PBCP, PP2CG1, AT2G34740, PLL1, PP2C5, POL, AT3G02750, AT3G05640, PLL3, AT3G12620, AT3G15260, AT3G16560, AT3G17090, AT3G17250, AT3G23360, AT3G51370, AT3G51470, AT3G55050, AT3G62260, PP2C52, AT4G16580, TAP38, AT4G28400, WIN2, AT4G31860, AT4G32950, AT4G33920, AT4G38520, AT5G01700, PLL2, AT5G02760, AT5G06750, AT5G10740, KAPP, AT5G24940, AT5G26010, AT5G27930, PP2C74, AT5G53140, AT5G66080, AT5G66720
Oryza sativa japonica (Japanese rice): 107275609, OsPP2C16, 107276386, 107276682, 4324311, OsPP2C01, OsPP2C05, OsPP2C02, OsPP2C10, OsPP2C11, OsPP2C12, DCW11, 4329877, OsPP2C18, OsJ_07456, OsPP2C25, OsPP2C26, OsPP2C27, OsPP2C28, OsPP2C29, OsPP2C31, OsPP2C32, 4332941, BIPP2C2, 4334524, 4334526, OsPP2C35, OsJ_13243, OsPP2C41, OsJ_16105, 24K23.16, OsPP2C47, OsPP2C48, OsPP2C52, OsJ_20334, 4341187, 4341188, OsJ_21867, OsJ_22185, OsPP2C59, OsJ_22677, 4342711, OsPP2C62, OsPP2C64, OsPP2C66, OsPP2C70, OsJ_28079, OsPP2C73, 4351280, OsPP2C77, OsPP2C78, 9267539, OsPP2C75, 9268727, 9269012, B1040D09.2, 9269793, 9271361, OsPP2C39, 9272700
